Class: G protein-coupled receptor

Ligands:
- Endogenous: oxytocin [OXT|Oxt|Oxt] (agonist, full agonist; pKi 8.7; rat; PMID 12660315)
- Endogenous: oxytocin [OXT|Oxt|Oxt] (agonist, full agonist; pKi 8.2-9.6; human; PMID 10519430, 7774575, 12660315, 16158071, 7475979, 8955347)
- Endogenous: vasopressin [AVP|Avp|Avp] (agonist, partial agonist; pKi 7.3-9.3; human; PMID 12446593, 15084136, 10519430, 7774575, 11337500, 16158071, 7475979, 8955347)
- Approved drug: carbetocin (agonist; pEC50 8.0; human; PMID 30199637)
- Approved drug: carbetocin (agonist; pEC50 7.2; mouse; PMID 30199637)
- Approved drug: desmopressin (agonist, full agonist; pKi 6.7-7.6; human; PMID 7774575, 7475979)
- Approved drug: atosiban (antagonist; pKi 7.1; rat; PMID 12660315)
- Approved drug: atosiban (antagonist; pKi 6.0-7.6; human; PMID 10519430, 12660315, 14722330, 15880385, 7475979)
- LIT-001 (agonist; pKi 6.7; human; PMID 30199637)
- [3H]AVP (human, mouse, rat) (agonist, partial agonist; pKd 8.8-8.9; human; PMID 7774575, 11337500)
- [3H]OT (human, mouse, rat) (agonist, full agonist; pKd 8.2-9.5; human; PMID 7774575, 7921228, 7475979, 6278592)
- [Phe3]OT (agonist, full agonist; pKi 8.8; human; PMID 7774575, 8955347)
- [Thr4,Gly7]OT (agonist, full agonist, selective; pKi 8.2-8.4; human; PMID 7475979, 8955347, 2827511, 23723434)
- arginine vasotocin (agonist, full agonist; pKi 9.4; human; PMID 7774575, 8955347)
- dAVP (agonist, full agonist; pKi 8.3; human; PMID 15084136)
- d[Cha4,Dab8]VP (agonist, full agonist; pKi 6.4; rat; PMID 17300166)
- d[Cha4]AVP (agonist, full agonist; pKi 7.1-7.7; human; PMID 12446593, 16158071)
- d[Cha4]LVP (agonist, full agonist; pKi 6.2; rat; PMID 17300166)
- d[Leu4,Dap8]VP (agonist, full agonist; pKi 6.9; rat; PMID 17300166)
- d[Leu4Lys8]VP (agonist, full agonist; pKi 7.2; rat; PMID 17300166)
- d[Leu4]AVP (agonist, full agonist; pKi 6.7; human; PMID 15084136)
- L-365,209 (antagonist; pKi 8.5; human; PMID 7475979)
- L-366,509 (antagonist; pKi 6.6; human; PMID 7475979)
- L-366,682 (antagonist; pKi 8.4; human; PMID 7475979)
- L-366,875 (antagonist; pKi 9.5; human; PMID 7475979)
- L-366,948 (antagonist; pKi 8.6; human; PMID 7475979)
- L-367,773 (antagonist; pKi 7.6; human; PMID 7475979)
- L-367,938 (antagonist; pKi 7.9; human; PMID 7475979)
- L-368,228 (antagonist; pKi 8.4; human; PMID 7475979)
- L-368,899 (antagonist; pKi 8.1; human; PMID 7475979)
- L-368,930 (antagonist; pKi 8.5; human; PMID 7475979)
- L-369,020 (antagonist; pKi 8.5; human; PMID 7475979)
- L-371,257 (antagonist; pKi 8.8; human; PMID 16158071)
- L-372662 (antagonist, selective; pKi 8.4; human; PMID 9622556)
- L023103 (antagonist; pKi 9.2; rat; PMID 16302826)
- L023103 (antagonist; pKi 9.2; human; PMID 16302826)
- LS-192629 (antagonist; pKi 7.6-7.8; human; PMID 12660315)
- LS-192629 (antagonist; pKi 6.9; rat; PMID 12660315)
- OPC-21268 (antagonist; pKi 6.8; human; PMID 7475979)
- Ro5028442 (antagonist; pKi 5.0; human; PMID 25654260)
- SSR126768A (antagonist, selective; pKi 8.8-9.1; human; PMID 14722330)
- [125I]d(CH2)5[Tyr(Me)2,Thr4,Orn8,Tyr-NH29]OVT (antagonist; pKd 10.0; human)
- [35S]non-peptide OT antagonist (antagonist; pKd 10.4; human; PMID 12176104)
- [Mpa1,D-Tyr(Et)2,D-Tic7,D-Tic9]OT (antagonist; pIC50 7.6; human; PMID 17316912)
- [Mpa1,D-Tyr(Et)2,D-Tic7,Aib9]OT (antagonist; pIC50 7.1; human; PMID 17316912)
- [Mpa1,D-Tyr(Et)2,D-Tic7]OT (antagonist; pIC50 7.3; human; PMID 17316912)
- balovaptan (antagonist; pKi 5.2; human; PMID 31951127)
- compound 37 [PMID: 16250654] (antagonist; pKi 8.9; human; PMID 16250654)
- d(CH2)5[Tyr(Me)2,Thr4,Phe(3125I,4N3)-NH29]OVT (antagonist; pKd 9.6; human; PMID 11337500)
- d(CH2)5[Tyr(Me)2,Thr4,Phe(3I,4N3)-NH29]OVT (antagonist; pKi 9.0; human; PMID 11337500)
- d(CH2)5[Tyr(Me)2,Thr4,Tyr(3125I)-NH29]OVT (antagonist; pKd 9.7-10.0; human; PMID 7774575, 11337500, 8955347)
- d(CH2)5[Tyr(Me)2,Thr4,Tyr-NH29]OVT (antagonist; pKi 9.2-10.0; human; PMID 15880385, 16158071)
- d(CH2)5[Tyr(Me)2]AVP (antagonist; pKi 8.3; human; PMID 7475979)
- dOX1_003 (antagonist; pIC50 6.5; human)
- desGlyNH2-d(CH2)5[Tyr(Me)2,Thr4,Orn8]OT (antagonist, selective; pKi 8.5; human)
- nelivaptan (antagonist; pKi 6.8-8.8; human; PMID 11861823, 16158071)
- relcovaptan (antagonist; pKi 6.5-7.0; human; PMID 10519430, 16158071)
- retosiban (antagonist, selective; pKi 9.0-9.2; human; PMID 17395790, 18032036)
- [111In]DOTA-dLVT (pKd 8.3; human; PMID 12942128)

Rank order of potency: oxytocin > vasopressin (Human)
Rank order of potency: oxytocin > vasopressin (Mouse)
Rank order of potency: oxytocin > vasopressin (Rat)

Target: OT receptor
Family: Vasopressin and oxytocin receptors
Genes: human OXTR; mouse Oxtr; rat Oxtr